# Cytochrome c oxidase subunit 7C, mitochondrial (gene COX7C, UniProt P15954, HMDBP03164, locus 5q14); also called Cytochrome c oxidase polypeptide VIIc

Organism: Homo sapiens
Type: enzyme
Location: Mitochondrion inner membrane
General function: Involved in cytochrome-c oxidase activity
Specific function: This protein is one of the nuclear-coded polypeptide chains of cytochrome c oxidase, the terminal oxidase in mitochondrial electron transport
Domains: COX7C (PF02935)

## Associated metabolites
Oxygen; Water; Cholic acid (PMID 10592235)

## Gene Ontology
Function: heme-copper terminal oxidase activity; cytochrome-c oxidase activity; catalytic activity; oxidoreductase activity

## References
PMID 15489334, PMID 1309697, PMID 2155413, PMID 10072584